Curated chemical-gene interactions, Comparative Toxicogenomics Database
Organism: organism not stated

The compound results in increased activity of protein:
- BAX, CASP3, CASP8, FAS, PRKCD, TP53 (PMID 15975050)

The compound results in increased expression of:
- CDKN1A (PMID 15975050)

The compound results in decreased phosphorylation of protein:
- E2F1 (PMID 15975050)

Interactions in context:
- the compound inhibits the reaction [CCND1 protein binds to CDK4 protein] (PMID 15975050)

Compound: pentaacetyl geniposide (MeSH C074968)
